Pathway: ubiquinone biosynthesis
Organism: Vanderwaltozyma polyspora (strain ATCC 22028 / DSM 70294 / BCRC 21397 / CBS 2163 / NBRC 10782 / NRRL Y-8283 / UCD 57-17) (Kluyveromyces polysporus)

Class: Cofactor biosynthesis

Member: Ubiquinone biosynthesis protein COQ4, mitochondrial, gene COQ4, UniProt A7TMI3, EC 4.1.1.130
  a 4-hydroxy-3-methoxy-5-(all-trans-polyprenyl)benzoate + H(+) = a 2-methoxy-6-(all-trans-polyprenyl)phenol + CO2 [RHEA:81179]
  Cofactors: Zn(2+)
  Location: Mitochondrion inner membrane; Peripheral membrane protein; Matrix side
  Function: Lyase that catalyzes the C1-decarboxylation of 4-hydroxy-3-methoxy-5-(all-trans-polyprenyl)benzoic acid into 2-methoxy-6-(all-trans-polyprenyl)phenol during ubiquinone biosynthesis.
  Evidence for the pathway: by sequence model
